Curated chemical-gene interactions, Comparative Toxicogenomics Database
Organism: Xenopus laevis

The compound results in increased expression of protein:
- HSP30, HSP70 (PMID 18675372)

The compound results in increased expression of mRNA:
- HSP30 (PMID 18675372)

Interactions in context:
- KNK 437 inhibits the reaction [the compound results in increased expression of HSP30 mRNA] (PMID 18675372)
- KNK 437 inhibits the reaction [the compound results in increased expression of HSP30 protein] (PMID 18675372)
- KNK 437 inhibits the reaction [the compound results in increased expression of HSP70 protein] (PMID 18675372)

Compound: herbimycin (MeSH C020754)
